ABLIM3 (Homo sapiens): relations recorded in Comparative Toxicogenomics Database
Pathway Commons computed the links between genes from records about chemicals. Many just mean that two genes share a chemical or a treatment in the cited papers.

ABLIM3 has its expression controlled by NOG [PMID 27188386]; TGFB1 [PMID 30165855].
ABLIM3 has its state changed by AQP7 [PMID 11972053, 32406909]; AQP9 [PMID 11972053, 19341753, 32406909]; AS3MT [PMID 28537708, 32406909]; CTSL [PMID 23968587, 32406909]; GSTO1 [PMID 16930657, 32406909]; PNP [PMID 12928150, 19248796, 32406909]; SLCO1B1 [PMID 16479312, 32406909].
ABLIM3 is affected by 17beta-estradiol [PMID 30165855]; 2,2',4,4',5,5'-hexachlorobiphenyl [PMID 20638727]; 2,3,7,8-tetrachlorodibenzodioxine [PMID 20106945, 21632981, 33387578]; 2-palmitoylglycerol [PMID 37199045]; Aflatoxin B2 alpha [PMID 30157460]; N(alpha)-methyl-L-tryptophan [PMID 31054353]; aflatoxin B1 [PMID 27153756]; aldehyde [PMID 25014914]; aristolochic acid A [PMID 33212167]; arsenite(3-) [PMID 32406909]; benzo[a]pyrene [PMID 20106945, 21632981, 27901495, 30157460]; benzo[e]pyrene [PMID 30157460]; bis(2-ethylhexyl) phthalate [PMID 31163220]; bisphenol A [PMID 21786754, 30903817, 31601247]; bisphenol F [PMID 31601247]; butanal [PMID 26079696]; cyclosporin A [PMID 20106945, 25562108, 27989131]; dorsomorphin [PMID 27188386]; doxorubicin [PMID 29803840]; fulvestrant [PMID 31601247]; lead(0) [PMID 31636367]; leflunomide [PMID 28988120]; methapyrilene [PMID 30157460]; nickel atom [PMID 24768652, 25583101]; paracetamol [PMID 21420995, 33387578].
ABLIM3 is affected by pentanal [PMID 26079696]; propanal [PMID 26079696]; quercetin [PMID 21632981]; raloxifene hydrochloride [PMID 14699072]; silicon dioxide [PMID 25895662]; sulforaphane [PMID 31838189]; sunitinib [PMID 31533062]; tamoxifen [PMID 14699072]; temozolomide [PMID 31758290]; testosterone enanthate [PMID 17440010]; urethane [PMID 28818685]; valproic acid [PMID 23179753, 24383497, 25979313, 26272509, 27188386, 28001369 and 1 more].
ABLIM3 is in a complex with G3BP1.